OptFlux repository model iMA871: Pyrimidine conversions
Organism: an organism that the file does not name
8 reactions and 8 genes.

reaction | equation | compartment | EC | gene rule | PMID
Uridine kinase | Uridine_C9H12N2O6 + GTP_C10H16N5O14P3 → UMP_C9H13N2O9P + GDP_C10H15N5O11P2 | cytoplasm | 2.7.1.48 | g53035 | -
Uridine kinase | Uridine_C9H12N2O6 + ATP_C10H16N5O13P3 → UMP_C9H13N2O9P + ADP_C10H15N5O10P2 | cytoplasm | 2.7.1.48 | g53035 | -
Uridine kinase | Cytidine_C9H13N3O5 + GTP_C10H16N5O14P3 → GDP_C10H15N5O11P2 + CMP_C9H14N3O8P | cytoplasm | 2.7.1.48 | g53035 | -
Thioredoxin reductase | NADPH_C21H30N7O17P3 + Oxidized thioredoxin → NADP(+)_C21H28N7O17P3 + Reduced thioredoxin | mitochondria | 1.8.1.9 | g50359 | -
UPRTase, uracil phosphoribosyltransferase (furA) | 5-Phospho-alpha-D-ribose 1-diphosphate_C5H13O14P3 + Uracil_C4H4N2O2 → UMP_C9H13N2O9P + Pyrophosphate_H4O7P2 | cytoplasm | 2.4.2.9 | ((g42030 or g49490) or g53518) or g54952 | -
dUTP pyrophosphatase (dUTPase) | H2O_H2O + dUTP_C9H15N2O14P3 → dUMP_C9H13N2O8P + Pyrophosphate_H4O7P2 | cytoplasm | 3.6.1.23 | g172313 | -
Dihydroorotate dehydrogenase | Ubiquinone [mitochondria] + (S)-Dihydroorotate_C5H6N2O4 [cytoplasm] → Ubiquinol [mitochondria] + Orotate_C5H4N2O4 [cytoplasm] | several | 1.3.1.14 | g36779 | -
Thioredoxin reductase | NADPH_C21H30N7O17P3 + Oxidized thioredoxin → NADP(+)_C21H28N7O17P3 + Reduced thioredoxin | cytoplasm | 1.8.1.9 | g50359 | -

Genes: g53035, g50359, g42030, g49490, g53518, g54952, g172313, g36779